MNXR165777: reaction in the MetaNetX namespace

Reaction: reduced [NADPH--hemoprotein reductase] (MNXM1090405) + O2 (MNXM735438) + (24R)-hydroxycholesterol (MNXM737883) = oxidized [NADPH--hemoprotein reductase] (MNXM1090406) + (24R)-7alpha-dihydroxycholesterol (MNXM726660) + H2O (WATER)
Not balanced or not checked.
Compounds:
- reduced [NADPH--hemoprotein reductase] (MNXM1090405; rheaG:11964)
- O2 (MNXM735438; chebi:15379), O2, charge 0, SMILES O=O
- (24R)-hydroxycholesterol (MNXM737883; chebi:50516), C27H46O2, charge 0, SMILES CC(C)[C@H](O)CC[C@@H](C)[C@H]1CC[C@H]2[C@@H]3CC=C4C[C@@H](O)CC[C@]4(C)[C@H]3CC[C@]12C
- oxidized [NADPH--hemoprotein reductase] (MNXM1090406; rheaG:11965)
- (24R)-7alpha-dihydroxycholesterol (MNXM726660; chebi:50518), C27H46O3, charge 0, SMILES CC(C)[C@H](O)CC[C@@H](C)[C@H]1CC[C@H]2[C@@H]3[C@H](O)C=C4C[C@@H](O)CC[C@]4(C)[C@H]3CC[C@]12C
- H2O (WATER; mnx:WATER), H2O, charge 0, SMILES [H]O[H]

The same reaction in each source database:
- Rhea 16093: (24R)-hydroxycholesterol + reduced [NADPH--hemoprotein reductase] + O2 = (24R)-7alpha-dihydroxycholesterol + oxidized [NADPH--hemoprotein reductase] + H2O + H(+)
